# WNT7A
Type: protein
Organism: Homo sapiens
Identifier: O00755
Protein name: Protein Wnt-7a

Targets:
- WNT7A up-regulates the activity of MYOD1 (indirect). PMID 9753670, PMID 22944199
- WNT7A up-regulates the activity of PRKACA (indirect). PMID 21902831
- WNT7A down-regulates Epithelial-mesenchymal_transition (phenotype) (indirect). PMID 31886205
- WNT7A down-regulates Proliferation (phenotype) (indirect). PMID 15705594, PMID 31886205
- WNT7A up-regulates the activity of FZD3 by binding. PMID 15578921
- WNT7A up-regulates the activity of FZD7 by binding. PMID 23290138, PMID 22944199
- WNT7A up-regulates the activity of Frizzled (protein family) by binding. PMID 15578921
- WNT7A up-regulates the activity of LRP5 by binding. PMID 15578921
- WNT7A up-regulates the activity of LRP6 by binding. PMID 15578921
- WNT7A down-regulates the activity of SKP2 by binding. PMID 31886205
- WNT7A increases the expression of MMP1 by transcriptional regulation. PMID 29549123
- WNT7A increases the expression of MMP10 by transcriptional regulation. PMID 29549123
- WNT7A represses the expression of SPRY4 by transcriptional regulation (indirect). PMID 15705594